Pathway figure: Common regulatory proteins of the complement and coagulation systems
Paper: The Interaction between the Complement System and Hemostatic Factors. Selin Oncul, et al. Curr Opin Hematol. ;27(5):341-352. PMC7773221, F2
Text mining of the figure suggests these Homo sapiens genes: APC, C1R, C4B, C1S, MASP1, MASP2
Text mining of the figure suggests these Mus musculus genes: Apc, Ps, tm, C4bp, C4b, Masp1, Masp2

Caption: Thrombomodulin (TM), C4b-binding protein (C4BP), and C1-inhibitor (C1-INH) regulate the coagulation and the complement systems. (A) TM regulates the coagulation system by forming a complex with thrombin leading to the generation of APC that further degrades Factors Va and VIIIa. (B) TM-bound thrombin activates TAFI that cleaves C3a and C5a. (C) C4BP acts as a cofactor for protein S in cleaving Factors Va and VIIIa. (D) C4BP inhibits the classical and lectin complement pathways by accelerating the decay of C4b2a, the C3 convertase. C4BP acts as the cofactor for Factor I-mediated cleavage of C4b, and less efficiently of C3b. (E) C1-INH inhibits Factor XIa and the kinin-kallikrein system in the intrinsic coagulation pathway. (F) C1-INH dissociates the C1qrs complex assembled on the antigen-antibody complex in the classical complement pathway. APC: activated protein C; aTAFI: activated thrombin activatable fibrinolysis inhibitor; EPCR: endothelial cell protein C receptor; HMW kininogen: high molecular weight kininogen; PC: protein C; PS: protein S; TAFI: thrombin activatable fibrinolysis inhibitor.
